MNXR178960: TRANS-RXNAVI-26732.ce.brachyexp.4-AMINO-4-DEOXY-L-ARABINOSE_4-AMINO-4-DEOXY-L-ARABINOSE

Reaction: H(+) [side 1] + ADP [side 1] + 4-amino-4-deoxy-beta-L-arabinopyranose [side 1] + phosphate [side 1] = ATP [side 1] + 4-amino-4-deoxy-beta-L-arabinopyranose [side 2] + H2O [side 1]
Mass and charge balanced. Transport between compartments.

The same reaction in each source database:
- ModelSEED rxn29740 (TRANS-RXNAVI-26732.ce.brachyexp.4-AMINO-4-DEOXY-L-ARABINOSE_4-AMINO-4-DEOXY-L-ARABINOSE): H2O [inside] + ATP [inside] + 4-amino-4-deoxy-L-arabinose [outside] = ADP [inside] + Phosphate [inside] + H+ [inside] + 4-amino-4-deoxy-L-arabinose [inside]
